The integrated NSCLC pathway for compound Liuju formula
Synergistic Effect of Network-Based Multicomponent Drugs: An Investigation on the Treatment of Non-Small-Cell Lung Cancer with Compound Liuju Formula. Xing Su, et al. Evid Based Complement Alternat Med. 2019;2019:9854047. PMC6948348, F4

Candidate Homo sapiens genes, from OCR of the figure and alias matching: IL1B, TRADD, EBP, MT-CO2, BCR, CD19, HGF, ME1, GRB2, MMP9, FRS2, MMP2, VEGFA, HPSE
